Relations of Homo sapiens FSBP in Comparative Toxicogenomics Database, through Pathway Commons

FSBP is affected by 17beta-hydroxy-5alpha-androstan-3-one [PMID 29581250]; FR900359 [PMID 37730182]; Indeno[1,2,3-cd]pyrene [PMID 32251684]; acrolein [PMID 32699268]; alpha-pinene [PMID 32699268]; amphotericin B [PMID 28534445]; methylmercury chloride [PMID 28001369]; ozone [PMID 32699268]; phenylmercury acetate [PMID 26272509]; trichostatin A [PMID 26272509]; valproic acid [PMID 26272509]; volatile organic compound [PMID 32699268].